Pathway: tRNA-queuosine biosynthesis
Organism: Alkalilimnicola ehrlichii (strain ATCC BAA-1101 / DSM 17681 / MLHE-1)

Class: tRNA modification

Member: S-adenosylmethionine:tRNA ribosyltransferase-isomerase, gene queA (Mlg_1214), UniProt Q0A9C4, EC 2.4.99.17
  7-aminomethyl-7-carbaguanosine(34) in tRNA + S-adenosyl-L-methionine = epoxyqueuosine(34) in tRNA + adenine + L-methionine + 2 H(+) [RHEA:32155]
  Location: Cytoplasm
  Function: Transfers and isomerizes the ribose moiety from AdoMet to the 7-aminomethyl group of 7-deazaguanine (preQ1-tRNA) to give epoxyqueuosine (oQ-tRNA).
  Evidence for the pathway: by sequence model
Member: NADPH-dependent 7-cyano-7-deazaguanine reductase, gene queF (Mlg_0678), UniProt Q0AAV5, EC 1.7.1.13
  7-aminomethyl-7-carbaguanine + 2 NADP(+) = 7-cyano-7-carbaguanine + 2 NADPH + 3 H(+) [RHEA:13409]
  Location: Cytoplasm
  Evidence for the pathway: by sequence model
